KPNA4: innate immunity interactions
Curated in InnateDB. Organism: Homo sapiens.

AICDA physically associates with KPNA4 (physical association). pull down, B cell, Burkitt lymphoma cell line, PMID 19412186
AICDA physically associates with KPNA4 (physical association). pull down, epithelial cell, embryonic kidney cell line, PMID 19412186